p34(SEI-1)-CDK4-CyclinD2 complex

Organism: Homo sapiens

Subunits
G1/S-specific cyclin-D2 (CCND2, UniProt P30279). Regulatory component of the cyclin D2-CDK4 (DC) complex that phosphorylates and inhibits members of the retinoblastoma (RB) protein family including RB1 and regulates the cell-cycle during G(1)/S transition. Phosphorylation of RB1 allows dissociation of the transcription factor E2F from the RB/E2F complex and the subsequent transcription of E2F target genes which are responsible for the progression through the G(1) phase. Hypophosphorylates RB1 in early G(1) phase. Cyclin D-CDK4 complexes are major integrators of various mitogenenic and antimitogenic signals. Also substrate for SMAD3, phosphorylating SMAD3 in a cell-cycle-dependent manner and repressing its transcriptional activity. Component of the ternary complex, cyclin D2/CDK4/CDKN1B, required for nuclear translocation and activity of the cyclin D-CDK4 complex (By similarity).
Cyclin-dependent kinase 4 (CDK4, UniProt P11802), EC 2.7.11.22. Ser/Thr-kinase component of cyclin D-CDK4 (DC) complexes that phosphorylate and inhibit members of the retinoblastoma (RB) protein family including RB1 and regulate the cell-cycle during G(1)/S transition. Phosphorylation of RB1 allows dissociation of the transcription factor E2F from the RB/E2F complexes and the subsequent transcription of E2F target genes which are responsible for the progression through the G(1) phase. Hypophosphorylates RB1 in early G(1) phase. Cyclin D-CDK4 complexes are major integrators of various mitogenenic and antimitogenic signals. Also phosphorylates SMAD3 in a cell-cycle-dependent manner and represses its transcriptional activity. Component of the ternary complex, cyclin D/CDK4/CDKN1B, required for nuclear translocation and activity of the cyclin D-CDK4 complex.
SERTA domain-containing protein 1 (SERTAD1, UniProt Q9UHV2). Acts at E2F-responsive promoters as coregulator to integrate signals provided by PHD- and/or bromodomain-containing transcription factors. Stimulates E2F1/TFDP1 transcriptional activity. Renders the activity of cyclin D1/CDK4 resistant to the inhibitory effects of CDKN2A/p16INK4A.